(Gal)2(GalNAc)2(GlcA)2(Xyl)1(Ser)1 (cpd21611) in ModelSEED biochemistry

KEGG G00160

Formed in:
- UDP-N-acetyl-D-galactosamine + (Gal)2(GalNAc)1(GlcA)2(Xyl)1(Ser)1 <=> UDP + (Gal)2(GalNAc)2(GlcA)2(Xyl)1(Ser)1 (rxn39541)
Consumed in:
- UDPglucuronate + (Gal)2(GalNAc)2(GlcA)2(Xyl)1(Ser)1 <=> UDP + (Gal)2(GalNAc)2(GlcA)3(Xyl)1 (rxn39542)